Organism: Homo sapiens

Steps in order:

1. LXR binds IDOL gene
Reaction: MYLIP gene + LXR:RXR + LXR ligand → LXR:RXR:LXR ligand:MYLIP gene
Takes place in: nucleoplasm
Myosin regulatory light chain interacting protein (MYLIP, aka inducible degrader of the LDLR (IDOL)) is a transcriptional target of the cholesterol-sensing liver X receptors (LXRs, NR1H2 and NR1H3) (Zelcer N et al. 2009, Hong C et al. 2010, Sorrentino V & Zelcer N 2012, Zhang L et al. 2012). LXR agonists induced MYLIP expression in multiple cells in an LXR-dependent manner, including human liver carcinoma HepG2 cells, primary mouse hepatocytes and macrophages (Zelcer N et al. 2009). NR1H2, NR1H3 activate target genes by binding to consensus elements (LXREs) in their promoters. Electrophoretic mobility shift assays coupled with site-directed mutagenesis showed that mouse Mylip (Idol) gene induction occured through binding of the LXR:RXR heterodimer to a functional LXR response element (LXRE) which was identified approximately 2.5 kb upstream of the mouse Mylip (Idol) translation start site (Zelcer et al. 2009). MYLIP (IDOL) functions as an E3 ubiquitin-protein ligase to promote ubiquitylation and lysosomal degradation of the low density lipoprotein receptor (LDLR) (Zelcer N et al. 2009; Zhang et al. 2012; Scotti E et al. 2011; Sorrentino V et al. 2013 a,b). NR1H2 or NR1H3 can increase MYLIP expression, which in turn triggers ubiquitination of the LDLR on its cytoplasmic domain, thereby targeting it for degradation (Zelcer N et al. 2009, Sorrentino V & Zelcer N 2012, Zhang L et al. 2012).
Where:
  LXR:RXR = any of NR1H2:RXRA, NR1H3:RXRB, NR1H3:RXRA
  NR1H2:RXRA = complex of RXRA, NR1H2
  NR1H3:RXRB = complex of RXRB, NR1H3
  NR1H3:RXRA = complex of RXRA, NR1H3
  LXR ligand = any of 24(S),25-EC, 22R-hydroxycholesterol, Cerebrosterol, 27-OH-CHOL
  24(S),25-EC = 24(S),25-epoxycholesterol
  22R-hydroxycholesterol = (22R)-22-hydroxycholesterol
  Cerebrosterol = (24S)-24-hydroxycholesterol
  27-OH-CHOL = (25R)-cholest-5-ene-3beta,26-diol
  LXR:RXR:LXR ligand:MYLIP gene = complex of MYLIP gene, LXR:RXR, LXR ligand
References, PMID: 20427281, 23733886, 19520913, 21343340, 22936343, 22510808, 23324548, 23382078
Leads to: step 2

2. Expression of MYLIP regulated by NR1H2,3
Reaction: MYLIP gene [nucleoplasm] → MYLIP [cytosol]
Activators (+): LXR:RXR:LXR ligand:MYLIP gene [nucleoplasm]
The agonists of liver X receptors (LXRs, NR1H2 and NR1H3) increased expression of myosin regulatory light chain interacting protein (MYLIP aka inducible degrader of the LDLR (IDOL)) in multiple cells in an LXR-dependent manner, including human liver carcinoma HepG2 cells, primary mouse hepatocytes and macrophages (Zelcer N et al. 2009; Hong C et al. 2010, Sorrentino V & Zelcer N 2012, Zhang L et al. 2012).
MYLIP (IDOL) functions as an E3 ubiquitin-protein ligase to promote ubiquitylation of the low density lipoprotein receptor (LDLR) (Zelcer N et al. 2009; Zhang et al. 2012; Scotti E et al. 2011; Sorrentino V et al. 2013 a,b). LDLR is expressed primarily in liver and removes cholesterol-carrying LDL from plasma by receptor-mediated endocytosis (Brown MS & Goldstein JL 1986). Once ubiquitylated, LDLR is rapidly removed from the plasma membrane and sorted by the ESCRT (endosomal sorting complexes required for transport) machinery toward the lysosome for degradation (Sorrentino V et al. 2013a,b; Scotti E et al. 2013). The cholesterol-sensing NR1H2 and NR1H3 can increase MYLIP expression, which in turn triggers ubiquitination of the LDLR on its cytoplasmic domain, thereby regulating cholesterol uptake (Zelcer N et al. 2009, Sorrentino V & Zelcer N 2012, Zhang L et al. 2012).
References, PMID: 20427281, 23733886, 19520913, 21343340, 22936343, 3513311, 22510808, 23324548, 23382078

Participating genes (5): MYLIP, NR1H2, NR1H3, RXRA, RXRB

These steps make up the pathway: LXRs regulate gene expression to limit cholesterol uptake
Reactome R-HSA-9031525

Parent pathway: LXR-mediated signaling

Liver X receptors NR1H3 (LXR alpha) and NR1H2 (LXR beta) are sterol-responsive transcription factors that become activated upon the engagement with their cognate oxysterol ligands. Ligand-activated NR1H2 & NR1H3 induce a genetic program aimed at reducing the cellular sterol load by limiting cholesterol uptake, attenuating cholesterol biosynthesis and promoting cholesterol efflux. This Reactome module describes the NR1H2 & NR1H3-regulated expression of MYLIP (IDOL) gene, an E3 ubiquitin ligase, that triggers ubiquitination of the low-density lipoprotein receptor (LDLR) on its cytoplasmic domain, targeting it for degradation and thereby limiting cholesterol uptake (Zelcer N et al. 2009; Zhang L et al. 2012).
References, PMID: 19520913, 22936343